EC 3.2.1.175: beta-D-glucopyranosyl abscisate beta-glucosidase

Reaction catalysed:
- (+)-abscisic acid D-glucopyranosyl ester + H2O = 2-cis-(+)-abscisate + beta-D-glucose + H(+)
Other names: ABA-beta-D-glucosidase; beta-D-glucopyranosyl abscisate hydrolase
Comments:
- The enzyme hydrolzes the biologically inactive beta-D-glucopyranosyl ester of abscisic acid to produce active abscisate.
- Abscisate is a phytohormone critical for plant growth, development and adaption to various stress conditions.
- The enzyme does not hydrolyze beta-D-glucopyranosyl zeatin.
Class: Hydrolases (EC 3.-.-.-) > Glycosylases (EC 3.2.-.-) > Glycosidases, i.e. enzymes hydrolyzing O- and S-glycosyl compounds (EC 3.2.1.-)
Rhea reactions: (+)-abscisic acid D-glucopyranosyl ester + H2O = 2-cis-(+)-abscisate + beta-D-glucose + H(+) (RHEA:31347)

Swiss-Prot proteins (1 in 1 organisms):
- Arabidopsis thaliana (Mouse-ear cress): BGLU18 (Q9SE50)
